A lipid-related gene of Mus musculus (LIPID MAPS Proteome Database).

EC Number: 2.3.1.225
Catalytic Activity: Palmitoyl-CoA + [protein]-L-cysteine = [protein]-S-palmitoyl-L-cysteine + CoA.
Function: Palmitoyltransferase specific for GAP43 and DLG4/PSD95. {ECO:0000269 PubMed:15603741}.
Similarity: Belongs to the DHHC palmitoyltransferase family. {ECO:0000305}.
Similarity: Contains 1 DHHC-type zinc finger. {ECO:0000255 PROSITE-ProRule:PRU00067}.
Subcellular Location: Membrane {ECO:0000305}; Multi-pass membrane protein {ECO:0000305}.
Tissue Specificity: Expressed in all brain regions. {ECO:0000269 PubMed:15603741}.
GO function: palmitoyltransferase activity (IDA); protein-cysteine S-palmitoyltransferase activity (IEA); zinc ion binding (IEA)
GO process: protein palmitoylation (IDA)
GO component: endoplasmic reticulum (IEA); Golgi apparatus (IEA); integral component of plasma membrane (IDA); recycling endosome membrane (IDA)
Domains: Zinc finger, DHHC-type, palmitoyltransferase

This is Zdhhc2, zinc finger, DHHC domain containing 2 (Mus musculus).